(3S,6R)-6-hydroxy-3-isopropenyl-heptanoate (cpd22540) in ModelSEED biochemistry

formula C10H17O3, charge -1, mass 186.0; SMILES C=C(C)[C@@H](CC[C@@H](C)O)CC(=O)[O-]; InChIKey NQYDFAGFKCSWGI-BDAKNGLRSA-M

Synonyms: (3S,6R)-6-hydroxy-3-(prop-1-en-2-yl)heptanoate; (3S,6R)-6-hydroxy-3-isopropenylheptanoate; (3S,6R)-6-hydroxy-3-isopropenylheptanoate(1-)

MetaCyc CPD-10065; ChEBI 64226

Formed in:
- H2O + (4S,7R)-4-Isopropenyl-7-methyl-2-oxo-oxepanone => H+ + (3S,6R)-6-hydroxy-3-isopropenyl-heptanoate (rxn25540, EC 3.1.1.83)
- H2O + NADP + 2 H+ + 8-Oxogeranial <=> NADPH + (3S,6R)-6-hydroxy-3-isopropenyl-heptanoate (rxn36404, EC 1.2.1.5)
- H2O + NAD + 2 H+ + 8-Oxogeranial <=> NADH + (3S,6R)-6-hydroxy-3-isopropenyl-heptanoate (rxn36405, EC 1.2.1.5)
Consumed in:
- NAD + (3S,6R)-6-hydroxy-3-isopropenyl-heptanoate <=> NADH + H+ + (3S)-3-Isopropenyl-6-oxoheptanoate (rxn25561)